# miR-3191
Type: microRNA
Organism: Homo sapiens
Identifier: URS0000116F83_9606

Targets:
- miR-3191 (microRNA) destabilizes PAK6 by post transcriptional regulation. PMID 39696440